Ortholog: TDP-4-oxo-6-deoxy-alpha-D-glucose-3,4-oxoisomerase
KEGG ortholog K19853
Symbol: tyl1a
EC: 5.3.2.4

Reactions catalysed
  dTDP-4-oxo-6-deoxy-D-glucose <=> dTDP-3-oxo-6-deoxy-D-glucose (R06424)

Pathways
  Polyketide sugar unit biosynthesis (map00523)
  Metabolic pathways (map01100)
  Biosynthesis of secondary metabolites (map01110)
  Biosynthesis of nucleotide sugars (map01250)

Modules
  dTDP-D-mycaminose biosynthesis (M00796)

Functional classification
  Enzymes > 5. Isomerases > 5.3  Intramolecular oxidoreductases > 5.3.2  Interconverting keto- and enol-groups > 5.3.2.4  TDP-4-oxo-6-deoxy-alpha-D-glucose-3,4-oxoisomerase (dTDP-3-dehydro-6-deoxy-alpha-D-glucopyranose-forming)

Cross-references
  RN: R06424

References
  Melancon CE 3rd et al. Characterization of TDP-4-keto-6-deoxy-D-glucose-3,4-ketoisomerase from the D-mycaminose biosynthetic pathway of Streptomyces fradiae: in vitro activity and substrate specificity studies. Biochemistry 46:577-90 (2007) doi:10.1021/bi061907y
  Karray F et al. Organization of the biosynthetic gene cluster for the macrolide antibiotic spiramycin in Streptomyces ambofaciens. Microbiology 153:4111-22 (2007) doi:10.1099/mic.0.2007/009746-0
